ZNF804A (zinc finger protein 804A)
Homo sapiens, CollecTRI2

Regulator class: DNA-binding transcription factor
Content: signed links from curated resources and from text mining of abstracts (ExTRI2); counts in brackets are statements of an increase or a decrease

Activated targets (7):
- ANKRD1 (ankyrin repeat domain 1): ExTRI2, SIGNOR (4 up, 0 down); PMID 23434502
- COMT (catechol-O-methyltransferase): ExTRI2 (2 up, 0 down); PMID 28078547, 32626976, 30852803
- DDIT3 (DNA damage inducible transcript 3): ExTRI2, SIGNOR (4 up, 0 down); PMID 23434502
- INHBE (inhibin subunit beta E): ExTRI2, SIGNOR (4 up, 0 down); PMID 23434502
- NLGN4X (neuroligin 4 X-linked): GOA; PMID 27837918
- PIK3AP1 (phosphoinositide-3-kinase adaptor protein 1): ExTRI2, SIGNOR (4 up, 0 down); PMID 23434502
- SNAP25 (synaptosome associated protein 25): ExTRI2; PMID 24866414

Repressed targets (3):
- BIRC3 (baculoviral IAP repeat containing 3): ExTRI2, SIGNOR (0 up, 4 down); PMID 23434502
- CLIC2 (CLIC family member 2): ExTRI2, SIGNOR (0 up, 4 down); PMID 23434502
- MGAM (maltase-glucoamylase): ExTRI2, SIGNOR (0 up, 4 down); PMID 23434502

Targets with no sign in the literature, given a positive sign by the database's default rules (3):
- DRD2 (dopamine receptor D2): NTNU Curated; PMID 22384243
- TNF (tumor necrosis factor): ExTRI2; PMID 31994908
- PRSS16 (serine protease 16): ExTRI2; PMID 32626976
